MDH2: innate immunity interactions
Curated in InnateDB. Organism: Homo sapiens.

- CDK2 physically associates with MDH2 (physical association). coimmunoprecipitation, embryonic stem cell line, PMID 21319273